Organism: Saccharomyces cerevisiae S288C

Components:
SLX1 (Structure-specific endonuclease subunit SLX1, UniProt P38324)
RTT107 (Regulator of Ty1 transposition protein 107, UniProt P38850)
SLX4 (Structure-specific endonuclease subunit SLX4, UniProt Q12098)

Evidence: biological system reconstruction evidence based on inference from background scientific knowledge used in manual assertion (ECO:0005547)
References: PMID 16267268

Complex: RTT107-SLX4-SLX1 complex
Complex Portal accession: CPX-1355
Also called: SLX1-SLX4-ESC4 complex

Required for checkpoint dampening by reducing RAD53 checkpoint activation. Complex formation enables MEC1 (P38111) and CDK-mediated phosphorylation of SLX4 and RTT107 under replication stress and DNA damage situations. Upon phosphorylation of SLX4 on Ser-486, the complex becomes associated with DPB11 (P47027) and diminishes DPB11 interaction with RAD9, thus reducing RAD53 (P22216) phosphorylation and activation.

Gene Ontology: regulation of DNA damage checkpoint (GO:2000001); nucleus (GO:0005634)